# PDE6H
Organism: Homo sapiens
Identifier: Q13956
Protein name: Retinal cone rhodopsin-sensitive cGMP 3',5'-cyclic phosphodiesterase subunit gamma

Regulation collected from pathway and interaction resources:
1. Signalling regulators without a cited paper, each activates PDE6H: GNB5, RGS9, RGS9BP [Wang]
2. FOXP3 (Forkhead box protein P3) regulates transcription of PDE6H [HTRIdb; PMID 20554955]

Intercellular roles and location: intracellular, receptor